Skatole
KEGG compound C08313
Also called: 3-Methylindole

Properties:
- Formula: C9H9N
- Exact mass: 131.0735
- Mol weight: 131.17

Reactions:
- Indole-3-acetate <=> Skatole + CO2 (R12303, EC 4.1.1.115)

Pathways:
- Tryptophan metabolism (map00380)

Cross-references:
- CAS: 83-34-1
- PubChem: 10511
- ChEBI: 9171
- KNApSAcK: C00001430
- J-GLOBAL: J3.211E
